Pathway figure: N-Terminal-Based Targeted, Inducible Protein Degradation in Escherichia coli
Paper: N-Terminal-Based Targeted, Inducible Protein Degradation in Escherichia coli. Karthik Sekar, et al. PLoS One. 2016;11(2):e0149746. PMC4765774, F4
Text mining of the figure suggests these Homo sapiens genes: CLPP, CLPX, CLPS

Caption: The N-end Rule pathway requires an adaptor protein ClpS that promotes substrate toward the ClpAP protease complex (A). Native proteins are modified to have N-degrons via the Aat transferase enzyme or other mechanisms. These proteins with N-degrons are similarly facilitated by ClpS to the ClpAP complex for degradation as the Ntag fused target proteins. Another system tags native proteins with C-degrons, tags signaling degradation on the C-terminus. These proteins are preferentially degraded in the ClpXP complex by the SspB adaptor protein but can be degraded in the ClpAP complex. The apparent degradation rate (β) for the Ntag-RFP construct was measured across different knockouts of these degradation pathway members in comparison to the ΔclpP strain (B). The presence of N-end Rule members (ClpA, ClpS, ClpP) was required for degradation as indicated by no detectable degradation rate. The absence of ClpX reduced degradation to zero as well. Deletion of Aat resulted in, perhaps, enhanced degradation, and removal of the SspB adaptor protein reduced degradation but did not eliminate it. Single * designates p < 0.05 and triple (***) designates p < 0.001. Calculations of p-values are between ΔclpP and the given condition. Values are mean ± s.e.m. (n = 4 to 10).
